Ortholog: succinate dehydrogenase iron-sulfur subunit
KEGG ortholog K00245
Symbol: frdB
EC: 1.3.5.1

## Reactions catalysed
  Quinone + Succinate <=> Hydroquinone + Fumarate (R02164)

## Pathways
  Citrate cycle (TCA cycle) (map00020)
  Oxidative phosphorylation (map00190)
  Pyruvate metabolism (map00620)
  Butanoate metabolism (map00650)
  Carbon fixation pathways in prokaryotes (map00720)
  Metabolic pathways (map01100)
  Biosynthesis of secondary metabolites (map01110)
  Microbial metabolism in diverse environments (map01120)
  Carbon metabolism (map01200)
  Two-component system (map02020)

## Modules
  Citrate cycle (TCA cycle, Krebs cycle) (M00009)
  Citrate cycle, second carbon oxidation, 2-oxoglutarate => oxaloacetate (M00011)
  Fumarate reductase, prokaryotes (M00150)
  Methylcitrate cycle (M00982)

## Functional classification
  Enzymes > 1. Oxidoreductases > 1.3  Acting on the CH-CH group of donors > 1.3.5  With a quinone or related compound as acceptor > 1.3.5.1  succinate dehydrogenase

## Genes in model organisms
  Escherichia coli K-12 MG1655: frdB
  Mycobacterium tuberculosis H37Rv: frdB

## Cross-references
  COG: COG0479

## References
  Iverson TM et al. Structure of the Escherichia coli fumarate reductase respiratory complex. Science 284:1961-6 (1999) doi:10.1126/science.284.5422.1961
